F-180 vasoconstrictor peptide
Homo sapiens, Comparative Toxicogenomics Database, MeSH C110660

F-180 vasoconstrictor peptide affects the activity of protein:
- AVPR1A (PMID 21688787)
